MNXR173681: R09355

Reaction: 9,14-Decaketide intermediate 1 = tetracenomycin F2 + ACP
Not balanced or not checked.
Compounds:
- 9,14-Decaketide intermediate 1 (MNXM10468; chebi:81683), C20H17O8S*, charge 0, SMILES [*]SC(=O)CC(=O)CC(=O)CC1=CC2=CC(O)=CC(O)=C2C(O)=C1C(=O)CC(C)=O
- tetracenomycin F2 (MNXM1372100; metacycM:CPD-15936), C20H15O8, charge -1, SMILES CC(=O)C1=C(CC(=O)CC(=O)[O-])C=C2C=C3C=C(O)C=C(O)C3=C(O)C2=C1O
- ACP (MNXM740696; seedM:cpd11493)

The same reaction in each source database:
- ModelSEED rxn16196 (R09355): 9,14-Decaketide intermediate 1 = H+ + Tetracenomycin F2 + ACP
